Paper: PMC12571196
Pathway figure: Molecular-level insight into the multiple mechanistic pathways in iron-catalysed alkene dimerisation
